Subunit: MLYCD
Organism: Homo sapiens

Complexes listed under this subunit:
1. MLYCD x2 [PDB; PDB:2ygw, PDB:4f0x]